P2736
Homo sapiens, iPTMnet

Substrates (phosphorylation sites) (1):
- SP1 (Sp1 transcription factor): T739 (RLIMS-P); PMID 20882567
